7-ethoxycoumarin
Pygoscelis adeliae, Comparative Toxicogenomics Database, MeSH C017299

7-ethoxycoumarin results in decreased activity of protein:
- CYP1A (PMID 16949883)
